MNXR172034: pyrethroid hydrolase

Reaction: 3-(2-Chloro-3,3,3-trifluoroprop-1-en-1-yl)-2,2-dimethylcyclopropanecarboxylate + BP Alcohol = bifenthrin + H2O
Not balanced or not checked.
Compounds:
- 3-(2-Chloro-3,3,3-trifluoroprop-1-en-1-yl)-2,2-dimethylcyclopropanecarboxylate (MNXM1099599; sabiorkM:29872)
- BP Alcohol (MNXM496736; envipathM:d817c31c-d879-44c8-913d-2963d42f8203/compound/0e330899-6e21-43ca-819b-c7e37cea8bcd), C14H14O, charge 0, SMILES CC1=C(C2=CC=CC=C2)C=CC=C1CO
- bifenthrin (MNXM736203; chebi:3093), C23H22ClF3O2, charge 0, SMILES CC1=C(C2=CC=CC=C2)C=CC=C1COC(=O)[C@@H]1[C@H](/C=C(\Cl)C(F)(F)F)C1(C)C
- H2O (WATER; mnx:WATER), H2O, charge 0, SMILES [H]O[H]
EC numbers: 3.1.1.88 (pyrethroid hydrolase)

The same reaction in each source database:
- SABIO-RK 14127: H2O + Bifenthrin = 3-(2-Chloro-3,3,3-trifluoroprop-1-en-1-yl)-2,2-dimethylcyclopropanecarboxylate + (2-Methylbiphenyl-3-yl)methanol
